A compound

Properties:
- Formula: C17H18N5O10P
- Exact mass: 483.0791
- Mol weight: 483.33

Reactions:
- ATP + 3,4-Dihydroxybenzoate <=> Diphosphate + this compound (R12576, EC 6.2.1.62)
- this compound + Aryl-carrier protein <=> AMP + 3,4-Dihydroxybenzoyl-[aryl-carrier protein] (R12577, EC 6.2.1.62)

Pathways:
- Biosynthesis of various siderophores (map00975)
- Metabolic pathways (map01100)
- Biosynthesis of secondary metabolites (map01110)

Modules:
- Petrobactin biosynthesis, spermidine => petrobactin (M01060)

The compound described above: (3,4-Dihydroxybenzoyl)adenylate
KEGG compound C20884

Cross-references:
- PubChem: 405226292
